Organism: Aeromonas salmonicida (strain A449)

Sub-pathway: GMP from guanine
Step 1 of 1: Xanthine-guanine phosphoribosyltransferase, gene gpt (ASA_0890), UniProt A4SJF2, EC 2.4.2.-, 2.4.2.22
  guanine + 5-phospho-alpha-D-ribose 1-diphosphate => GMP + diphosphate [RHEA:25424]
  xanthine + 5-phospho-alpha-D-ribose 1-diphosphate => XMP + diphosphate [RHEA:10800]
  hypoxanthine + 5-phospho-alpha-D-ribose 1-diphosphate => IMP + diphosphate [RHEA:17973]
  Cofactors: Mg(2+)
  Location: Cell inner membrane; Peripheral membrane protein
  Evidence for the pathway: by sequence model

Pathway: GMP biosynthesis via salvage pathway (purine metabolism) in Aeromonas salmonicida (strain A449).
